MNXR162137: Phospholipase D (14:0/20:4(5Z,8Z,11Z,14Z)) (phosphatidylcholine)

Reaction: 1-tetradecanoyl-2-5,8,11,14-eicosatetraenoyl-sn-glycerol-3-phosphate (MNXM1093521) + choline (MNXM90) = Phosphatidylcholine(14:0/20:4(5Z,8Z,11Z,14Z)) (MNXM1093713) + H2O (WATER)
Not balanced or not checked.
Compounds:
- 1-tetradecanoyl-2-5,8,11,14-eicosatetraenoyl-sn-glycerol-3-phosphate (MNXM1093521; biggM:pa140204n6)
- choline (MNXM90; chebi:15354), C5H14NO, charge 1, SMILES C[N+](C)(C)CCO
- Phosphatidylcholine(14:0/20:4(5Z,8Z,11Z,14Z)) (MNXM1093713; biggM:pc140204n6)
- H2O (WATER; mnx:WATER), H2O, charge 0, SMILES [H]O[H]

The same reaction in each source database:
- BiGG PLDPC_MYRS_ARA_c (Phospholipase D (14:0/20:4(5Z,8Z,11Z,14Z)) (phosphatidylcholine)): Choline C5H14NO + H+ + 1-tetradecanoyl-2-5,8,11,14-eicosatetraenoyl-sn-glycerol-3-phosphate = H2O H2O + Phosphatidylcholine(14:0/20:4(5Z,8Z,11Z,14Z))
